L-isoleucine biosynthesis in Halothermothrix orenii (strain H 168 / OCM 544 / DSM 9562)

Class: Amino-acid biosynthesis

Sub-pathway: L-isoleucine from 2-oxobutanoate
Step 2 of 4: Ketol-acid reductoisomerase (NADP(+)), gene ilvC (Hore_10850), UniProt B8CX20, EC 1.1.1.86
  (2R)-2,3-dihydroxy-3-methylbutanoate + NADP(+) = (2S)-2-acetolactate + NADPH + H(+) [RHEA:22068]
  (2R,3R)-2,3-dihydroxy-3-methylpentanoate + NADP(+) = (S)-2-ethyl-2-hydroxy-3-oxobutanoate + NADPH + H(+) [RHEA:13493]
  Cofactors: Mg(2+)
  Evidence for the pathway: by sequence model
Step 3 of 4: Dihydroxy-acid dehydratase, gene ilvD (Hore_10820), UniProt B8CX17, EC 4.2.1.9
  (2R)-2,3-dihydroxy-3-methylbutanoate => 3-methyl-2-oxobutanoate + H2O [RHEA:24809]
  (2R,3R)-2,3-dihydroxy-3-methylpentanoate => (S)-3-methyl-2-oxopentanoate + H2O [RHEA:27694]
  Cofactors: [2Fe-2S] cluster, Mg(2+)
  Function: Functions in the biosynthesis of branched-chain amino acids. Catalyzes the dehydration of (2R,3R)-2,3-dihydroxy-3-methylpentanoate (2,3-dihydroxy-3-methylvalerate) into 2-oxo-3-methylpentanoate (2-oxo-3-methylvalerate) and of (2R)-2,3-dihydroxy-3-methylbutanoate (2,3-dihydroxyisovalerate) into 2-oxo-3-methylbutanoate (2-oxoisovalerate), the penultimate precursor to L-isoleucine and L-valine, respectively.
  Evidence for the pathway: by sequence model
